MNXR111712: R08134

Reaction: 2,22-dideoxyecdysone = 2-deoxyecdysone
Not balanced or not checked.
EC numbers: 1.14.-.-

The same reaction in each source database:
- KEGG R08134: 2,22-Dideoxyecdysone <=> 2-Deoxyecdysone
- ModelSEED rxn11520 (R08134): 2,22-Dideoxyecdysone = 2-Deoxyecdysone
